Possible Homo sapiens genes, matched automatically to the figure's text: MTOR, ENG, KIT, PDK1, GNAQ, GNA11, GNA14, PTEN, NF1, BRAF

Caption: Genetic pathways implicated in vascular anomalies. The majority of identified mutations in vascular anomalies occur within two key intracellular signaling pathways—the RAS/MAPK and PI3K/AKT/mTOR pathways. The PI3K/AKT/mTOR pathway is crucial for many cellular processes, including cell cycle regulation, proliferation, and migration, and is often termed the “anti-apoptosis pathway.” Several activating mutations within this pathway are associated with vascular anomalies and complex vascular syndromes. The RAS/MAPK pathway is also crucial for cell cycle regulation, proliferation and migration, and is often referred to as the “proliferation pathway.” Several vascular anomalies are associated with mutations in this pathway and frequently termed “rasopathies.” There is also crosstalk between these 2 main pathways. The TGF-β Signaling Pathway is also key for regulation of numerous biological processes, has been implicated in the pathophysiology of hereditary hemorrhagic telangiectasia. Each pathway and their overlap are demonstrated pictorially here. The known associations with vascular malformations and syndromes are highlighted in red.
Paper: A Primer on a Comprehensive Genetic Approach to Vascular Anomalies. Alexandra J. Borst, et al. Front Pediatr. 2020;8:579591. PMC7604490, F2
Pathway figure: Genetic pathways implicated in vascular anomalies
